PROC (Homo sapiens): relations recorded in Comparative Toxicogenomics Database
Pathway Commons computed the links between genes from records about chemicals. Many just mean that two genes share a chemical or a treatment in the cited papers.

PROC has its expression controlled by NOG [PMID 27188386]; TGFB1 [PMID 30165855].
PROC is affected by 17alpha-ethynylestradiol [PMID 11720199, 11994571, 12618251, 14551147, 14561536, 15288212 and 1 more]; 17beta-estradiol [PMID 12730085, 30165855]; 3,3',5,5'-tetrabromobisphenol A [PMID 25461914]; 5-fluorouracil [PMID 2297659]; N(alpha)-methyl-L-tryptophan [PMID 31054353]; O-methyleugenol [PMID 32234424]; Rosiglitazone [PMID 25572481]; S-(1,2-dichlorovinyl)-L-cysteine [PMID 35811015]; Selenium [PMID 21481475]; aflatoxin B1 [PMID 20106945, 22100608, 27153756, 30157460]; aristolochic acid A [PMID 33212167]; benzo[a]pyrene [PMID 20106945, 27901495, 32234424]; cadmium atom [PMID 21481475]; cisplatin [PMID 10475134]; clomipramine [PMID 17891354]; clozapine [PMID 20126316]; copper(II) chloride; copper(II) sulfate [PMID 19549813]; cyclosporin A [PMID 2859508, 20106945, 25562108, 27989131]; desogestrel [PMID 11301170]; dienogest [PMID 15288212]; dorsomorphin [PMID 27188386]; doxorubicin [PMID 17172434]; fonofos [PMID 22847954]; gestodene [PMID 11301170, 11720199, 11994571, 12618251, 12730085, 15669648].
PROC is affected by heparin [PMID 7895349]; levonorgestrel [PMID 12618251, 14551147, 15288212]; lipopolysaccharide [PMID 35811015]; norethisterone [PMID 14561536]; norgestimate [PMID 12618251]; paracetamol [PMID 27761495]; parathion [PMID 22847954]; phenylmercury acetate [PMID 27188386]; poly(ethylene glycol) [PMID 24888373]; quercetin [PMID 21632981]; raloxifene hydrochloride [PMID 16359964]; silicon dioxide [PMID 25895662]; sodium arsenite [PMID 29301061, 37682722]; tamoxifen [PMID 15850603]; terbufos [PMID 22847954]; testosterone [PMID 33359661]; testosterone enanthate [PMID 8585008]; valproic acid [PMID 23179753, 25979313, 26272509, 27188386, 29154799]; vinorelbine [PMID 10475134].